Putative methyltransferase NSUN4 (gene NSUN4, UniProt Q96CB9, HMDBP09026, locus 1p34); also called NOL1/NOP2/Sun domain family member 4

Organism: Homo sapiens
EC: 2.1.1.-
General function: Translation, ribosomal structure and biogenesis
Specific function: May have S-adenosyl-L-methionine-dependent methyl- transferase activity (Potential)
Domains: Nol1_Nop2_Fmu (PF01189)

Associated metabolites
S-Adenosylmethionine

References
PMID 14702039, PMID 15489334, PMID 16710414